Pathway figure: Differentially expressed genes (DEGs) involved in terpenoid metabolic pathway
Paper: Transcriptome and Phytochemical Analyses Provide New Insights Into Long Non-Coding RNAs Modulating Characteristic Secondary Metabolites of Oolong Tea (Camellia sinensis) in Solar-Withering. Chen Zhu, et al. Front Plant Sci. 2019;10:1638. PMC6941427, F6
Text mining of the figure suggests these Homo sapiens genes: LOX, AAT1, MVK, MDS2, MDC1, KLHL27

Caption: Differentially expressed genes (DEGs) involved in terpenoid metabolic pathway. Numbers in parentheses following each gene name indicate the number of corresponding DEGs. The expression values of DEGs were normalized by log2-transformed (FPKM+1).
